Target: CRAT
Organism: Homo sapiens
Identifier: P43155
Protein name: Carnitine O-acetyltransferase

Regulation collected from pathway and interaction resources:
- PPARA (Peroxisome proliferator-activated receptor alpha) activates CRAT [SPIKE; PMID 20813756]
- CTNNB1 (Catenin beta-1) induces transcription of CRAT [TFactS; PMID 12782598]
- MYC (Myc proto-oncogene protein) induces transcription of CRAT [DoRothEA-A, HTRI, HTRIdb, RegNetwork, TRED, DoRothEA confidence A; PMID 12747840]
- Binding partners, no direction known: VDR [KEGG]

Intercellular roles and location: intracellular